MNXR204933: reaction in the MetaNetX namespace

Reaction: 8 UDP (MNXM1102128) + Primed glycogenin (glycogenin-8[1,4-Glc]) (MNXM727759) = 8 UDP-alpha-D-glucose (MNXM1364019) + Tyr-194 of apo-glycogenin protein (primer for glycogen synthesis) (MNXM1563876)
Not balanced or not checked.

The same reaction in each source database:
- VMH GGNG: Tyr-194 of apo-glycogenin protein (primer for glycogen synthesis) + 8 UDPglucose => 8 h + 8 UDP + primed glycogenin (glycogenin-8[1,4-Glc])
